Organism: Homo sapiens
Source: CollecTRI2
Regulator class: other regulator or complex
Content: signed links from curated resources and from text mining of abstracts (ExTRI2); counts in brackets are statements of an increase or a decrease

Activated targets (1):
- SERPINE1 (serpin family E member 1): GOA

Regulator: TGFB3 (transforming growth factor beta 3)
